Organism: Pseudomonas aeruginosa PAO1
Location: Outer Membrane

Protein: probable outer membrane protein precursor (PA4589); also called fadL